Pathway figure: Transcriptome analysis of chicken intraepithelial lymphocyte natural killer cells infected with very virulent infectious bursal disease virus
Paper: PMC7591896
Text mining of the figure suggests these Homo sapiens genes: TNF, LIFR, EDA, OSM, INHBA, ST2, BMF, NODAL, CD4, RELT
